NADP-dependent glutamate dehydrogenase (GDH1, UniProt P07262)

Organism: Saccharomyces cerevisiae S288C
EC: 1.4.1.4

Reactions catalysed:
NADPH + Ammonium + Hydrogen Ion + Oxoglutaric acid => Water + NADP + L-Glutamic acid